Reaction: HBOA glucoside + UDP = UDP-alpha-D-glucose + 2-hydroxy-2H-1,4-benzoxazin-3(4H)-one
Not balanced or not checked.
Compounds:
- HBOA glucoside (MNXM1099728; sabiorkM:30207)
- UDP (MNXM1102128; chebi:58223), C9H11N2O12P2, charge -3, SMILES O=C1C=CN([C@@H]2O[C@H](COP(=O)([O-])OP(=O)([O-])[O-])[C@@H](O)[C@H]2O)C(=O)N1
- UDP-alpha-D-glucose (MNXM1364019; chebi:58885), C15H22N2O17P2, charge -2, SMILES O=C1C=CN([C@@H]2O[C@H](COP(=O)([O-])OP(=O)([O-])O[C@H]3O[C@H](CO)[C@@H](O)[C@H](O)[C@H]3O)[C@@H](O)[C@H]2O)C(=O)N1
- 2-hydroxy-2H-1,4-benzoxazin-3(4H)-one (MNXM1426; chebi:63559), C8H7NO3, charge 0, SMILES O=C1NC2=C(C=CC=C2)OC1O

The same reaction in each source database:
- SABIO-RK: UDP-D-glucose + HBOA = UDP + HBOA glucoside

Names: 2,4-dihydroxy-7-methoxy-2H-1,4-benzoxazin-3(4H)-one 2-D-glucosyltransferase
EC numbers: 2.4.1.202 (2,4-dihydroxy-7-methoxy-2H-1,4-benzoxazin-3(4H)-one 2-D-glucosyltransferase)
Source identifiers: SABIO-RK 14392
MetaNetX MNXR172269
